mevalonate pathway I (eukaryotes and bacteria) (MetaCyc pathway; reactions matched in BKMS-react)

- hydroxymethylglutaryl-CoA reductase (NADPH) (EC 1.1.1.34) [Homo sapiens HMGCR; Mus musculus Hmgcr; Saccharomyces cerevisiae S288C HMG1, HMG2; Arabidopsis thaliana HMG1, HMG2]; hydroxymethylglutaryl-CoA reductase (EC 1.1.1.88); hydroxymethylglutaryl-CoA reductase [NAD(P)H] (EC 1.1.1.B38): (R)-mevalonate + CoA + 2 NADP+ = (S)-3-hydroxy-3-methylglutaryl-CoA + 2 NADPH + 2 H+
   note: natural substrates
   ids: KEGG R02082; MetaCyc 1.1.1.34-RXN; SABIO-RK 2092; BRENDA BR29297,BR50597,BS188050,BS451044
- mevalonate kinase (EC 2.7.1.36) [Homo sapiens MVK; Mus musculus Mvk; Saccharomyces cerevisiae S288C ERG12; Arabidopsis thaliana At5g27450]: ATP + (R)-mevalonate = ADP + (R)-5-phosphomevalonate
   note: natural substrates
   ids: KEGG R02245; MetaCyc MEVALONATE-KINASE-RXN; SABIO-RK 2215; BRENDA BR47775
- acetyl-CoA C-myristoyltransferase (EC 2.3.1.155) [Homo sapiens SCP2, ACAA1; Mus musculus Scp2, Acaa1a, Acaa1b]; acetyl-CoA C-acyltransferase (EC 2.3.1.16) [Homo sapiens HADHB, SCP2, ACAA1, ACAA2; Mus musculus Hadhb, Scp2, Acaa1a, Acaa1b, Acaa2; Saccharomyces cerevisiae S288C POT1; Escherichia coli K-12 fadA, fadI; Arabidopsis thaliana KAT1, PED1, KAT5; Bacillus subtilis subsp. subtilis str. 168 fadA]; [acyl-carrier-protein] S-acetyltransferase (EC 2.3.1.38) [Homo sapiens FASN; Mus musculus Fasn; Saccharomyces cerevisiae S288C FAS1]; acetyl-CoA C-acetyltransferase (EC 2.3.1.9) [Homo sapiens ACAT2, ACAA1, ACAT1, ACAA2; Mus musculus Acat2, Acaa1a, Acaa1b, Acat1, Acaa2; Saccharomyces cerevisiae S288C ERG10; Escherichia coli K-12 atoB, yqeF; Arabidopsis thaliana ACCT1, ACCT2; Bacillus subtilis subsp. subtilis str. 168 mmgA]; hydroxymethylglutaryl-CoA reductase (NADPH) (EC 1.1.1.34) [Homo sapiens HMGCR; Mus musculus Hmgcr; Saccharomyces cerevisiae S288C HMG1, HMG2; Arabidopsis thaliana HMG1, HMG2]: 2 acetyl-CoA = CoA + acetoacetyl-CoA
   note: natural substrates
   ids: KEGG R00238; MetaCyc ACETYL-COA-ACETYLTRANSFER-RXN; SABIO-RK 531; BRENDA BR44092
- hydroxymethylglutaryl-CoA synthase (EC 2.3.3.10) [Homo sapiens HMGCS1, HMGCS2; Mus musculus Hmgcs1, Hmgcs2; Saccharomyces cerevisiae S288C ERG13; Arabidopsis thaliana HMGS]: acetyl-CoA + H2O + acetoacetyl-CoA = (S)-3-hydroxy-3-methylglutaryl-CoA + CoA
   note: possibly two-step reaction (acetoacetyl-CoA-lyase, thioester-hydrolysing); natural substrates
   ids: KEGG R01978; MetaCyc HYDROXYMETHYLGLUTARYL-COA-SYNTHASE-RXN; SABIO-RK 2021; BRENDA BR44119
- phosphomevalonate kinase (EC 2.7.4.2) [Homo sapiens PMVK; Mus musculus Pmvk; Saccharomyces cerevisiae S288C ERG8; Arabidopsis thaliana PMK]: ATP + (R)-5-phosphomevalonate = ADP + (R)-5-diphosphomevalonate
   note: natural substrates
   ids: KEGG R03245; MetaCyc PHOSPHOMEVALONATE-KINASE-RXN; SABIO-RK 3066; BRENDA BR48074
- diphosphomevalonate decarboxylase (EC 4.1.1.33) [Homo sapiens MVD; Mus musculus Mvd; Saccharomyces cerevisiae S288C MVD1; Arabidopsis thaliana MVD1, MVD2]: ATP + (R)-5-diphosphomevalonate = ADP + phosphate + isopentenyl diphosphate + CO2
   note: possibly intermediate ((R)-5-diphospho-3-phosphomevalonate); natural substrates
   ids: KEGG R01121; MetaCyc DIPHOSPHOMEVALONTE-DECARBOXYLASE-RXN; SABIO-RK 1380; BRENDA BR292
- isopentenyl-diphosphate DELTA-isomerase (EC 5.3.3.2) [Homo sapiens IDI1, IDI2; Mus musculus Idi1, Idi2; Saccharomyces cerevisiae S288C IDI1; Escherichia coli K-12 idi; Arabidopsis thaliana IPP1, IPP2; Bacillus subtilis subsp. subtilis str. 168 fni]: Isopentenyl diphosphate = dimethylallyl diphosphate
   note: natural substrates
   ids: KEGG R01123; MetaCyc IPPISOM-RXN; SABIO-RK 1382; BRENDA BR247
Gene names in square brackets are Swiss-Prot proteins with that EC number.